Pentose Phosphate Pathway in Escherichia coli ATCC 8739
Subsystem of iEcolC_1368, a genome-scale metabolic model of Escherichia coli ATCC 8739. It holds 12 reactions and 13 genes.

reaction | equation | compartment | EC | gene rule | PMID
G6PDH2r: Glucose 6-phosphate dehydrogenase | D-Glucose 6-phosphate + NADP+ <=> 6-phospho-D-glucono-1,5-lactone + H+ + NADPH | cytosol | 1.1.1.363, 1.1.1.49 | EcolC_1780 | -
PGL: 6-phosphogluconolactonase | 6-phospho-D-glucono-1,5-lactone + H2O => 6-Phospho-D-gluconate + H+ | cytosol | 3.1.1.31 | EcolC_2895 | -
EDD: 6-phosphogluconate dehydratase | 6-Phospho-D-gluconate => 2-Dehydro-3-deoxy-D-gluconate 6-phosphate + H2O | cytosol | 4.2.1.12 | EcolC_1781 | -
EDA: 2-dehydro-3-deoxy-phosphogluconate aldolase | 2-Dehydro-3-deoxy-D-gluconate 6-phosphate => Glyceraldehyde 3-phosphate + Pyruvate | cytosol | 4.1.2.14, 4.1.2.55 | EcolC_1782 | -
TALA: Transaldolase | Glyceraldehyde 3-phosphate + Sedoheptulose 7-phosphate <=> D-Erythrose 4-phosphate + D-Fructose 6-phosphate | cytosol | 2.2.1.2 | EcolC_1213 or EcolC_3647 | -
FBA3: Sedoheptulose 1,7-bisphosphate D-glyceraldehyde-3-phosphate-lyase | Sedoheptulose 1,7-bisphosphate <=> Dihydroxyacetone phosphate + D-Erythrose 4-phosphate | cytosol | 4.1.2.13 | EcolC_0785 | -
TKT2: Transketolase | D-Erythrose 4-phosphate + D-Xylulose 5-phosphate <=> D-Fructose 6-phosphate + Glyceraldehyde 3-phosphate | cytosol | 2.2.1.1 | EcolC_1212 | -
TKT1: Transketolase | Alpha-D-Ribose 5-phosphate + D-Xylulose 5-phosphate <=> Glyceraldehyde 3-phosphate + Sedoheptulose 7-phosphate | cytosol | 2.2.1.1 | EcolC_1212 | -
PFK_3: Phosphofructokinase (s7p) | ATP + Sedoheptulose 7-phosphate => ADP + H+ + Sedoheptulose 1,7-bisphosphate | cytosol | 2.7.1.11 | EcolC_4102 | -
GND: Phosphogluconate dehydrogenase | 6-Phospho-D-gluconate + NADP+ => CO2 + NADPH + D-Ribulose 5-phosphate | cytosol | 1.1.1.44, 1.1.1.351 | EcolC_1613 | -
RPE: Ribulose 5-phosphate 3-epimerase | D-Ribulose 5-phosphate <=> D-Xylulose 5-phosphate | cytosol | 5.1.3.1 | EcolC_0327 | -
RPI: Ribose-5-phosphate isomerase | Alpha-D-Ribose 5-phosphate <=> D-Ribulose 5-phosphate | cytosol | 5.3.1.6 | EcolC_0796 or EcolC_3936 | -